Mast cell chymase limits the cardiac efficacy of Ang I–converting enzyme inhibitor therapy in rodents
Mast cell chymase limits the cardiac efficacy of Ang I–converting enzyme inhibitor therapy in rodents. Chih-Chang Wei, et al. J Clin Invest. 2010 Apr 1;120(4):1229-1239. PMC2846039, Figure 8

Chronic inhibition of ACE reduces its direct effects on Ang I to Ang II conversion, but it increases bradykinin/B2 receptor–dependent chymase release from MCs, which counteracts the direct effect of ACE inhibition on Ang II formation through the chymase pathway of Ang II formation. In this scheme, we suggest that the effect of bradykinin on MC chymase release is direct; however, it is also possible that the bradykinin/B2 receptor mechanism indirectly causes chymase release. Chymase release also has a myriad of effects on factors that promote the inflammatory response and tissue remodeling. ET-1, endothelin-1; TIMP-1, tissue inhibitor-1 of metalloproteinase.

Candidate Homo sapiens genes, from OCR of the figure and alias matching: IL13, CACNA1E, TNF, EDN1, IL6, TIMP1, ACE, IL5
